Reaction: 3,3',5-triiodo-L-thyronine + NADPH = iodide + NADP(+) + 3,3'-diiodo-L-thyronine
Mass and charge balanced.
Compounds:
- 3,3',5-triiodo-L-thyronine (MNXM1013; chebi:533015), C15H12I3NO4, charge 0, SMILES [NH3+][C@@H](CC1=CC(I)=C(OC2=CC=C(O)C(I)=C2)C(I)=C1)C(=O)[O-]
- NADPH (MNXM738702; chebi:57783), C21H26N7O17P3, charge -4, SMILES NC(=O)C1=CN([C@@H]2O[C@H](COP(=O)([O-])OP(=O)([O-])OC[C@H]3O[C@@H](N4C=NC5=C4N=CN=C5N)[C@H](OP(=O)([O-])[O-])[C@@H]3O)[C@@H](O)[C@H]2O)C=CC1
- iodide (MNXM1371248; chebi:16382), I, charge -1, SMILES [I-]
- NADP(+) (MNXM5; chebi:58349), C21H25N7O17P3, charge -3, SMILES NC(=O)C1=CC=C[N+]([C@@H]2O[C@H](COP(=O)([O-])OP(=O)([O-])OC[C@H]3O[C@@H](N4C=NC5=C4N=CN=C5N)[C@H](OP(=O)([O-])[O-])[C@@H]3O)[C@@H](O)[C@H]2O)=C1
- 3,3'-diiodo-L-thyronine (MNXM732211; chebi:176514), C15H13I2NO4, charge 0, SMILES [NH3+][C@@H](CC1=CC(I)=C(OC2=CC=C(O)C(I)=C2)C=C1)C(=O)[O-]

The same reaction in each source database:
- BiGG: Nicotinamide adenine dinucleotide phosphate - reduced + Triiodothyronine = Nicotinamide adenine dinucleotide phosphate + I c + 3,3'-diiodo-L-thyronine
- VMH: Nicotinamide adenine dinucleotide phosphate + iodide + 3,3-diiodo-L-thyronine => Nicotinamide adenine dinucleotide phosphate - reduced + 3,3,5-triiodo-L-thyronine
- VMH: Nicotinamide adenine dinucleotide phosphate + 3,3-diiodo-L-thyronine + iodide => Nicotinamide adenine dinucleotide phosphate - reduced + 3,3,5-triiodo-L-thyronine

Names: Thyroxine 5'-Deiodinase

Source identifiers: BiGG HMR_6826, VMH HMR_6826, VMH HMR_6827
MetaNetX MNXR158833
